Left side:
- glycine betaine (outside): CHEBI:17750; formula C5H11NO2, charge 0; SMILES C[N+](C)(C)CC(=O)[O-]
- chloride (outside): CHEBI:17996; formula Cl, charge -1; SMILES [Cl-]
- 2 x Na(+) [sodium(1+)] (outside): CHEBI:29101; formula Na, charge 1; SMILES [Na+]
Right side:
- glycine betaine (inside): CHEBI:17750; formula C5H11NO2, charge 0; SMILES C[N+](C)(C)CC(=O)[O-]
- chloride (inside): CHEBI:17996; formula Cl, charge -1; SMILES [Cl-]
- 2 x Na(+) [sodium(1+)] (inside): CHEBI:29101; formula Na, charge 1; SMILES [Na+]
Reaction SMILES (left to right): C[N+](C)(C)CC(=O)[O-].[Cl-].[Na+].[Na+]>>C[N+](C)(C)CC(=O)[O-].[Cl-].[Na+].[Na+]
Status: approved, transport across a membrane, chemically balanced.

Enzymes curated in Swiss-Prot (3 proteins, 3 organisms):
- Mus musculus (Mouse): Slc6a20a, Sodium- and chloride-dependent transporter XTRP3A (Q8VDB9; experimental; PMID:15689184)
- Homo sapiens (Human): SLC6A20, Sodium- and chloride-dependent transporter XTRP3 (Q9NP91; by similarity)
- Rattus norvegicus (Rat): Slc6a20, Sodium- and chloride-dependent transporter XTRP3 (Q64093; by similarity)

Literature: PMID:15689184, PMID:24212673

These participants make up RHEA:70735: glycine betaine(out) + chloride(out) + 2 Na(+)(out) = glycine betaine(in) + chloride(in) + 2 Na(+)(in)
